Text mining of the figure suggests these Homo sapiens genes: ATF4, EIF2A, BAX, ATF6, XBP1

Caption: A simplified diagram of the adaptive and apoptotic pathways of ERS. The initial phase of ERS is an adaptive response: the activated cytosolic domain of PERK phosphorylates the eIF2α, inhibiting translation and resulting in cell cycle arrest; the activated cytosolic domain of IRE1α cleaves the 252-bp intron from its substrate XBP1, facilitating its translation to form the transcription factor XBP1; the activated ATF6 translocates to the Golgi, cleaved by proteases to form an active 50-kDa fragment (ATF6 p50). ATF6 p50 and XBP1 produce up-regulation of the proteins involved in the adaptive response. In conditions of prolonged stress, proteins downstream of all three transmembrane protein pathways have been identified as having proapoptotic roles. All the three transmembrane proteins could induce expression of CHOP protein ultimately. And CHOP represses the expression of the antiapoptotic protein Bcl-2 and up-regulates the proapoptotic protein Bax. By binding with the protein TRAF, IRE1 activates a JNK signaling pathway and the downstream caspases to cause apoptosis. ERS = endoplasmic reticulum stress; PERK = protein kinase RNA–like ER kinase; ATF6 = activating transcription factor 6; CHOP = CCAAT/enhancer-binding protein-homologous protein; TRAF = tumor necrosis factor receptor-associated factor; JNK = c-Jun N-terminal kinase; ER = endoplasmic reticulum. Color image is available only in online version (www.psychosomaticmedicine.org).
Paper: Molecular Mechanisms of Stress-Induced Myocardial Injury in a Rat Model Simulating Posttraumatic Stress Disorder. Mi Liu, et al. Psychosom Med. 2016 Oct;78(8):888-895. PMC5051518, F1
Pathway figure: Simplified diagram of the adaptive and apoptotic pathways of ERS
